metacept-1
Homo sapiens, Comparative Toxicogenomics Database, MeSH C527236

Metacept-1 results in increased expression of:
- CASP3, CDKN1A, CDKN2B (PMID 19148494)

Metacept-1 results in decreased expression of:
- BCL2L1 (PMID 19148494)

Interactions in context:
- [metacept-1 co-treated with Azacitidine] results in decreased expression of BCL2L1 (PMID 19148494)
- [metacept-1 co-treated with Azacitidine] results in increased expression of CASP3 (PMID 19148494)
- [metacept-1 co-treated with Azacitidine] results in increased expression of CDKN1A (PMID 19148494)
- [metacept-1 co-treated with Azacitidine] results in increased expression of CDKN2B (PMID 19148494)
- metacept-1 inhibits the reaction [Azacitidine results in increased expression of MMP9] (PMID 19148494)
- [metacept-1 co-treated with Azacitidine] results in increased expression of NR4A1 (PMID 19148494)
